Reaction: H2O + Carbobenzoxy-Gly-Trp <-> Tryptophan + Carbobenzoxy-Gly (SABIO-RK)
MetaNetX Reaction: MNXR130659

Bos taurus: carboxypeptidase A (EC 3.4.17.1).
  - Carbobenzoxy-Gly-Trp + H2O => Tryptophan + Carbobenzoxy-Gly; rate law Michaelis-Menten; pH 7.5, 25 °C; kcat 50 ± 4.3 s^-1, Km(Carbobenzoxy-Gly-Trp) 0.00331 ± 0.00043 M, kcat/Km(Carbobenzoxy-Gly-Trp) 1.5e+04 M^-1 s^-1
Homo sapiens: carboxypeptidase A2 (EC 3.4.17.15).
  - Carbobenzoxy-Gly-Trp + H2O => Carbobenzoxy-Gly + Tryptophan; rate law Michaelis-Menten; recombinant; pH 7.5, 25 °C; kcat 33.8 ± 1.1 s^-1, Km(Carbobenzoxy-Gly-Trp) 0.000261 ± 1.2e-05 M, kcat/Km(Carbobenzoxy-Gly-Trp) 12.9 M^-1 s^-1
  - Carbobenzoxy-Gly-Trp + H2O => Carbobenzoxy-Gly + Tryptophan; rate law Michaelis-Menten; recombinant; pH 8, 25 °C; kcat/Km(Carbobenzoxy-Gly-Trp) 1.29e+05 M^-1 s^-1, kcat 33.8 ± 1.1 s^-1, Km(Carbobenzoxy-Gly-Trp) 0.000261 ± 1.2e-05 M
Rattus norvegicus: carboxypeptidase A2 (EC 3.4.17.15).
  - Carbobenzoxy-Gly-Trp + H2O => Carbobenzoxy-Gly + Tryptophan; rate law Michaelis-Menten; pH 7.5, 25 °C; kcat 26.6 ± 1 s^-1, Km(Carbobenzoxy-Gly-Trp) 0.000127 ± 1.1e-05 M, kcat/Km(Carbobenzoxy-Gly-Trp) 2.1e+05 M^-1 s^-1
Also curated for: Bos taurus EC 3.4.17.1 carboxypeptidase A (PMID 3182871); Homo sapiens EC 3.4.17.15 carboxypeptidase A2 (PMID 12846836); Homo sapiens EC 3.4.17.15 carboxypeptidase A2 (PMID 9450539); Rattus norvegicus EC 3.4.17.15 carboxypeptidase A2 (PMID 3182871).